Enzyme: phytepsin
EC 3.4.23.40
Class: Hydrolases > Acting on peptide bonds (peptidases) > Aspartic endopeptidases

## Reaction
Prefers hydrophobic residues Phe, Val, Ile, Leu, and Ala at P1 and P1', but also cleaves -Phe!Asp- and -Asp!Asp- bonds in 2S albumin from plant seeds

## Comment
Known particularly from barley grain, but present in other plants also. In peptidase family A1 (pepsin A family), but structurally distinct in containing an internal region of about 100 amino acids not generally present in the family

## Orthologs
phytepsin (K08245): Arabidopsis APA1, AT1G62290, AT4G04460

## History
EC 3.4.23.40 created 1997

## References
Runeberg-Roos P et al. Primary structure of a barley-grain aspartic proteinase. A plant aspartic proteinase resembling mammalian cathepsin D. Eur J Biochem 202:1021-7 (1991) PMID:1722454
Kervinen J et al. Hydrolytic specificity of the barley grain aspartic proteinase. Phytochemistry 32:799-803 (1993) PMID:7763475
Asakura T et al. Rice aspartic proteinase, oryzasin, expressed during seed ripening and germination, has a gene organization distinct from those of animal and microbial aspartic proteinases. Eur J Biochem 232:77-83 (1995) PMID:7556174
Kervinen J et al. Structure and possible function of aspartic proteinases in barley and other plants. Adv Exp Med Biol 362:241-54 (1995) PMID:8540324
